UMP biosynthesis via de novo pathway in Bordetella pertussis (strain Tohama I / ATCC BAA-589 / NCTC 13251)

Class: Pyrimidine metabolism

Sub-pathway: (S)-dihydroorotate from bicarbonate
Step 2 of 3: Aspartate carbamoyltransferase catalytic subunit, gene pyrB (BP0321), UniProt Q7W044, EC 2.1.3.2
  carbamoyl phosphate + L-aspartate = N-carbamoyl-L-aspartate + phosphate + H(+) [RHEA:20013]
  Function: Catalyzes the condensation of carbamoyl phosphate and aspartate to form carbamoyl aspartate and inorganic phosphate, the committed step in the de novo pyrimidine nucleotide biosynthesis pathway.
  Evidence for the pathway: by sequence model

Sub-pathway: orotate from (S)-dihydroorotate (quinone route)
Step 1 of 1: Dihydroorotate dehydrogenase (quinone), gene pyrD (BP3442), UniProt Q7VTR9, EC 1.3.5.2
  (S)-dihydroorotate + a quinone = orotate + a quinol [RHEA:30187]
  Cofactors: FMN
  Location: Cell membrane; Peripheral membrane protein
  Evidence for the pathway: by sequence model

Sub-pathway: UMP from orotate
Step 1 of 2: Orotate phosphoribosyltransferase, gene pyrE (BP0370), UniProt Q7VSN4, EC 2.4.2.10
  orotidine 5'-phosphate + diphosphate = orotate + 5-phospho-alpha-D-ribose 1-diphosphate [RHEA:10380]
  Cofactors: Mg(2+)
  Function: Catalyzes the transfer of a ribosyl phosphate group from 5-phosphoribose 1-diphosphate to orotate, leading to the formation of orotidine monophosphate (OMP).
  Evidence for the pathway: by sequence model
Step 2 of 2: Orotidine 5'-phosphate decarboxylase, gene pyrF (BP3490), UniProt Q7VTM9, EC 4.1.1.23
  orotidine 5'-phosphate + H(+) = UMP + CO2 [RHEA:11596]
  Evidence for the pathway: by sequence model
